Organisms with evidence: Magnolia, Magnolia grandiflora
Source: MetaCyc

Reactions in order:
1. (2E,6E)-farnesyl diphosphate => (-)-β-cubebene + diphosphate (EC 4.2.3.128)
   enzyme: β-cubebene synthase [Magnolia grandiflora], encoded by Mg25 (B3TPQ6)
   enzyme: (-)-β-cubebene synthase [Abies grandis], encoded by f-γhum (O64405)

Genes (2): Mg25, f-γhum

The pathway described above is: β-cubebene biosynthesis

Identifier: PWY-6290
Synonyms: β-cubebene biosynthesis
Pathway class: Sesquiterpenoid Biosynthesis
Linked pathways: (2E,6E)-farnesyl diphosphate -> trans, trans-farnesyl diphosphate biosynthesis
Expected taxonomic range: Viridiplantae
Expected taxonomic range: Viridiplantae
References: PMID 18467455

Summary:
Cubebenes are sesquiterpenes which have been isolated from a large number of flowering plants and they are commercially important as flavor ingredients in cosmetics and food products. During the history of the isolation and chemical synthesis of cubebenes there has been a confusing nomenclature, until it was finally resolved to be the same compound, namely Ylangene, copaene and cubebenes were classified as cubebenes [Veldhuis67]. The terpene synthase catalyzing betacubebene has been isolated from Magnolia, shown in the above pathway. Magnolia is an ancient evergreen tree and is cultivated for horticultural purposes as well as for the large number of natural products it produces [PMID 18467455]. Studies have also shown that the structural diversity of terpenes in Magnolia may be due to the diversity of terpene synthase (TPS) genes, which in turn diverged either due to loss of introns from an ancestor TPS gene or by gain of introns of progenate TPS genes [PMID 18467455]
